EVI5L (Homo sapiens): relations recorded in Comparative Toxicogenomics Database

EVI5L is affected by CH-223191 [PMID 28655636]; aristolochic acid A [PMID 33212167]; benzo[a]pyrene [PMID 27901495, 30157460]; cisplatin [PMID 27392435]; paracetamol [PMID 22230336, 26690555]; propanal [PMID 26079696]; sodium arsenite [PMID 21925251]; temozolomide [PMID 31758290]; valproic acid [PMID 21427059, 25979313, 28001369].